Reaction: 20-oxo-5-O-beta-D-mycaminosyltylonolide (MNXM146069) + H(+) (MNXM1) + O2 (MNXM735438) + NADPH (MNXM738702) = NADP(+) (MNXM5) + 5-O-beta-D-mycaminosyltylonolide (MNXM739498) + H2O (WATER)
Mass and charge balanced.
Compounds:
- 20-oxo-5-O-beta-D-mycaminosyltylonolide (MNXM146069; chebi:76803), C31H52NO9, charge 1, SMILES CC[C@H]1OC(=O)C[C@@H](O)[C@H](C)[C@@H](O[C@@H]2O[C@H](C)[C@@H](O)[C@H]([NH+](C)C)[C@H]2O)[C@@H](CC=O)C[C@@H](C)C(=O)/C=C/C(C)=C/[C@@H]1C
- H(+) (MNXM1; mnx:PROTON), H, charge 1, SMILES [H+]
- O2 (MNXM735438; chebi:15379), O2, charge 0, SMILES O=O
- NADPH (MNXM738702; chebi:57783), C21H26N7O17P3, charge -4, SMILES NC(=O)C1=CN([C@@H]2O[C@H](COP(=O)([O-])OP(=O)([O-])OC[C@H]3O[C@@H](N4C=NC5=C4N=CN=C5N)[C@H](OP(=O)([O-])[O-])[C@@H]3O)[C@@H](O)[C@H]2O)C=CC1
- NADP(+) (MNXM5; chebi:58349), C21H25N7O17P3, charge -3, SMILES NC(=O)C1=CC=C[N+]([C@@H]2O[C@H](COP(=O)([O-])OP(=O)([O-])OC[C@H]3O[C@@H](N4C=NC5=C4N=CN=C5N)[C@H](OP(=O)([O-])[O-])[C@@H]3O)[C@@H](O)[C@H]2O)=C1
- 5-O-beta-D-mycaminosyltylonolide (MNXM739498; chebi:76804), C31H52NO10, charge 1, SMILES CC[C@H]1OC(=O)C[C@@H](O)[C@H](C)[C@@H](O[C@@H]2O[C@H](C)[C@@H](O)[C@H]([NH+](C)C)[C@H]2O)[C@@H](CC=O)C[C@@H](C)C(=O)/C=C/C(C)=C/[C@@H]1CO
- H2O (WATER; mnx:WATER), H2O, charge 0, SMILES [H]O[H]

The same reaction in each source database:
- ModelSEED: NADPH + O2 + H+ + 20-Oxo-5-O-beta-mycaminosyltylactone = H2O + NADP + 5-O-beta-D-Mycaminosyltylonolide

Names: 20-oxo-5-O-beta-mycaminosyltylactone,NADPH:oxygen oxidoreductase (23-hydroxylating)
EC numbers: 1.14.13.186 (Transferred entry: 1.14.15.34)
Source identifiers: ModelSEED rxn40402
MetaNetX MNXR183481
